Organism: Burkholderia ambifaria (strain MC40-6)

Member: Bifunctional protein GlmU, gene glmU (BamMC406_2891), UniProt B1YP62, EC 2.7.7.23, 2.3.1.157
  alpha-D-glucosamine 1-phosphate + acetyl-CoA = N-acetyl-alpha-D-glucosamine 1-phosphate + CoA + H(+) [RHEA:13725]
  N-acetyl-alpha-D-glucosamine 1-phosphate + UTP + H(+) = UDP-N-acetyl-alpha-D-glucosamine + diphosphate [RHEA:13509]
  Cofactors: Mg(2+)
  Location: Cytoplasm
  Function: Catalyzes the last two sequential reactions in the de novo biosynthetic pathway for UDP-N-acetylglucosamine (UDP-GlcNAc). The C-terminal domain catalyzes the transfer of acetyl group from acetyl coenzyme A to glucosamine-1-phosphate (GlcN-1-P) to produce N-acetylglucosamine-1-phosphate (GlcNAc-1-P), which is converted into UDP-GlcNAc by the transfer of uridine 5-monophosphate (from uridine 5-triphosphate), a reaction catalyzed by the N-terminal domain.
  Evidence for the pathway: by sequence model
Member: Lipid-A-disaccharide synthase, gene lpxB (BamMC406_1908), UniProt B1YS61, EC 2.4.1.182
  a lipid X + a UDP-2-N,3-O-bis[(3R)-3-hydroxyacyl]-alpha-D-glucosamine = a lipid A disaccharide + UDP + H(+) [RHEA:67828]
  Function: Condensation of UDP-2,3-diacylglucosamine and 2,3-diacylglucosamine-1-phosphate to form lipid A disaccharide, a precursor of lipid A, a phosphorylated glycolipid that anchors the lipopolysaccharide to the outer membrane of the cell.
  Evidence for the pathway: by sequence model
Member: UDP-3-O-acylglucosamine N-acyltransferase, gene lpxD (BamMC406_1911), UniProt B1YS64, EC 2.3.1.191
  a UDP-3-O-[(3R)-3-hydroxyacyl]-alpha-D-glucosamine + a (3R)-hydroxyacyl-[ACP] = a UDP-2-N,3-O-bis[(3R)-3-hydroxyacyl]-alpha-D-glucosamine + holo-[ACP] + H(+) [RHEA:53836]
  Function: Catalyzes the N-acylation of UDP-3-O-acylglucosamine using 3-hydroxyacyl-ACP as the acyl donor. Is involved in the biosynthesis of lipid A, a phosphorylated glycolipid that anchors the lipopolysaccharide to the outer membrane of the cell.
  Evidence for the pathway: by sequence model

Pathway: LPS lipid A biosynthesis (bacterial outer membrane biogenesis) in Burkholderia ambifaria (strain MC40-6).
